SEPT6: innate immunity interactions
Curated in InnateDB. Organism: Homo sapiens.

- EGR1 interacts with SEPT6 (physical association; SEPT6 dna). chromatin immunoprecipitation array, monocyte, peripheral blood, PMID 19374776
- SEPT6 physically interacts with SEPT2 (physical interaction). coimmunoprecipitation, epithelial cell, cervical cancer cell line, PMID 17803907; two hybrid, PMID 16189514
- SEPT6 physically interacts with SOCS7 (physical interaction). coimmunoprecipitation, epithelial cell, cervical cancer cell line, PMID 17803907; anti tag coimmunoprecipitation, kidney cell line, PMID 17803907